SynGO synapse annotation of Rps14
Organism: Mus musculus
Type: Gene Ontology causal activity model
Rationale: 18/5/2018 Pim rule: NAS_CPLX_1 rationale: Ribosomes are present in the axonal compartment (Fig.1, RL22 used as marker protein using the RiboTag mouse line; electron and fluorescence microscopy) and protein translation is shown to occur in this compartment (PMID:27321671). RS14 is a generally accepted constituent of the ribosome. No functions of RS14 are known independent from the ribosomal complex. Inference to term "ribosome (GO:0005840)" part_of "presynapse (GO:0098793)" is trivial. C_ref CC: SynGO ID #1681 ("presynaptic ribosome") P_inf CC: SynGO ID #3207 P_inf CC additional: - Biesemann et al.(2014), PMID:24413018, TableS1, prep:synapse - Bayes et al.(2012), PMID:23071613, TableS1, prep:psd - Takamori et al.(2006), PMID:17110340, TableS1, prep:sv - Distler et al.(2014), PMID:25211037, Table S1, prep:synapse - Fernandez et al.(2009), PMID:19455133, TableS1, prep:psd Complex membership: RS14 protein is a fixed member of the 40S ribosomal subunit complex. - Shown in crystal structure (PMID:28138070, see Fig.1, name: us11) - GO annotations to "structural constituent of ribosome (GO:0003735)" (ISO and IEA). Experimental description: "In-depth protein profiling of the postsynaptic density from mouse hippocampus using data-independent acquisition proteomics."
Gene products: Rps14

Annotated activities:
1. activity of Rps14 [author statement without traceable support: PMID 25211037]
   occurs in: ribosome (part of presynapse) [PMID 25211037]